7-ketodeoxycholic acid
Rattus norvegicus, Comparative Toxicogenomics Database, MeSH C023867

Effects on cell and tissue processes:
- [Cholic Acid affects bile acid metabolic process] which results in decreased abundance of 7-ketodeoxycholic acid, in Ileum, Gastrointestinal Contents (PMID 35584729)
- [Cholic Acid affects bile acid metabolic process] which results in increased abundance of 7-ketodeoxycholic acid, in Feces (PMID 35584729)
- [Cholic Acid affects bile acid metabolic process] which results in increased abundance of 7-ketodeoxycholic acid, in Cecum, Gastrointestinal Contents (PMID 35584729)
